Pigp (MGI:MGI:1860433)
GO-CAM causal activity model. Organism: Mus musculus.

Annotated activities:
- Pigp acts causally upstream of or within GPI anchor biosynthetic process [PMID 10944123]
Other statements:
- Pigp (contributes to phosphatidylinositol N-acetylglucosaminyltransferase activity) [PMID 10944123]
- Pigp (located in endoplasmic reticulum) [PMID 11331941]
- Pigp (part of glycosylphosphatidylinositol-N-acetylglucosaminyltransferase (GPI-GnT) complex) [PMID 10944123]